Possible Mus musculus genes, matched automatically to the figure's text: Keap1, Bax, 106821731

Caption: Hg(II) promoted ROS formation in cytoplasm inducing oxidative stress, finally led to apoptosis. However, luteolin triggered the activation of NF-κB/Nrf2/P53 signaling pathway and prevented liver injury induced by Hg(II). Green line denotes stimulatory or inhibitory effect of luteolin, and red line denotes inhibitory effect.
Paper: Dietary luteolin attenuates chronic liver injury induced by mercuric chloride via the Nrf2/NF-κB/P53 signaling pathway in rats. Haili Zhang, et al. Oncotarget. 2017 Jun 20;8(25):40982-40993. PMC5522226, F11
Pathway figure: Dietary luteolin attenuates chronic liver injury induced by mercuric chloride via the Nrf2/NFKB/P53 signaling pathway in rats
